Possible Homo sapiens genes, matched automatically to the figure's text: MIP, PRKACA, MAPT, RASGRF2, PRKCZ, NTF4, PRKCH, BRAF, KRAS, SOS2, FOS, MRAS, NF1, GNA12, CRK, JUN, MAPK11, MAPK12, AKT2, MINK1, PRKCD, DAXX, MAK, MAPK14, MEF2C, CD14, TAB2, ECSIT, NLK, EGF, OPTN, FAS

Caption: MAPK Signaling pathway showing expression pattern of DEGs in Ladakhi and Sahiwal cows. This particular pathway is known to be involved in triggering the cellular response to environmental stress. A total of 39 genes were matched in the pathway entity list. Genes in yellow color represent matched entities.
Paper: Transcriptome Analysis of Circulating PBMCs to Understand Mechanism of High Altitude Adaptation in Native Cattle of Ladakh Region. Preeti Verma, et al. Sci Rep. 2018;8:7681. PMC5955995, F4
Pathway figure: MAPK Signaling pathway showing expression pattern of DEGs in Ladakhi and Sahiwal cows
